Transferred to 1.8.1.4
EC 1.6.4.3
Class: Oxidoreductases > Acting on NADH or NADPH > With a disulfide as acceptor (deleted sub-subclass)

[Comment]
Transferred entry: dihydrolipoamide reductase (NAD+). Now EC 1.8.1.4, dihydrolipoyl dehydrogenase

[History]
EC 1.6.4.3 created 1961, modified 1976, deleted 1983
